small nucleolar RNA SNORD54
KEGG ortholog K26307
Symbol: SNORD54, U54

## Genes in model organisms
- Homo sapiens (human): SNORD54
- Mus musculus (house mouse): Gm24016
- Arabidopsis thaliana (thale cress): AT5G02315
- Rattus norvegicus (rat): Snord54
